Data on one enzyme class from the literature (BRENDA)

Natural substrates and products:
- ATP + 15,173-seco-F430-173-acid -> ADP + phosphate + coenzyme F430; Methanosarcina barkeri [Moore 2017]

Cloning:
- expressed in Escherichia coli; Methanosarcina barkeri [Moore 2017]

Enzyme: EC 6.4.1.9: coenzyme F430 synthetase.
MetaCyc pathways: factor 430 biosynthesis
Protein:
- Methanosarcina barkeri [Moore 2017]
Names used:
- cfbB; Methanosarcina barkeri [Moore 2017]

References:
[Moore 2017] Moore, S.J.; Sowa, S.T.; Schuchardt, C.; Deery, E.; Lawrence, A.D.; Ramos, J.V.; Billig, S.; Birkemeyer, C.; Chivers, P.T.; Howard, M.J.; Rigby, S.E.; Layer, G.; Warren, M.J. Elucidation of the biosynthesis of the methane catalyst coenzyme F430 (2017), Nature, 543, 78-82.